Left side:
- (9Z)-hexadecenoate [palmitoleate] (outside): CHEBI:32372; formula C16H29O2, charge -1; SMILES CCCCCC/C=C\CCCCCCCC(=O)[O-]
- ATP [ATP(4−)] (inside): CHEBI:30616; formula C10H12N5O13P3, charge -4; SMILES Nc1ncnc2c1ncn2[C@@H]1O[C@H](COP(=O)([O-])OP(=O)([O-])OP(=O)([O-])[O-])[C@@H](O)[C@H]1O
- CoA [coenzyme A(4−)] (inside): CHEBI:57287; formula C21H32N7O16P3S, charge -4; SMILES CC(C)(COP(=O)([O-])OP(=O)([O-])OC[C@H]1O[C@@H](n2cnc3c(N)ncnc32)[C@H](O)[C@@H]1OP(=O)([O-])[O-])[C@@H](O)C(=O)NCCC(=O)NCCS
- H(+) [hydron] (outside): CHEBI:15378; formula H, charge 1; SMILES [H+]
Right side:
- (9Z)-hexadecenoyl-CoA [palmitoleoyl-CoA(4−)] (inside): CHEBI:61540; formula C37H60N7O17P3S, charge -4; SMILES CCCCCC/C=C\CCCCCCCC(=O)SCCNC(=O)CCNC(=O)[C@H](O)C(C)(C)COP(=O)([O-])OP(=O)([O-])OC[C@H]1O[C@@H](n2cnc3c(N)ncnc32)[C@H](O)[C@@H]1OP(=O)([O-])[O-]
- AMP [adenosine 5'-monophosphate(2−)] (inside): CHEBI:456215; formula C10H12N5O7P, charge -2; SMILES Nc1ncnc2c1ncn2[C@@H]1O[C@H](COP(=O)([O-])[O-])[C@@H](O)[C@H]1O
- diphosphate [diphosphate(3−)] (inside): CHEBI:33019; formula HO7P2, charge -3; SMILES O=P([O-])([O-])OP(=O)([O-])O
- H(+) [hydron] (inside): CHEBI:15378; formula H, charge 1; SMILES [H+]
Reaction SMILES (left to right): CCCCCC/C=C\CCCCCCCC(=O)[O-].NC1=NC=NC2=C1N=CN2[C@@H]1O[C@H](COP(=O)([O-])OP(=O)([O-])OP(=O)([O-])[O-])[C@@H](O)[C@H]1O.CC(C)(COP(=O)([O-])OP(=O)([O-])OC[C@H]1O[C@@H](N2C=NC3=C2N=CN=C3N)[C@H](O)[C@@H]1OP(=O)([O-])[O-])[C@@H](O)C(=O)NCCC(=O)NCCS.[H+]>>CCCCCC/C=C\CCCCCCCC(=O)SCCNC(=O)CCNC(=O)[C@H](O)C(C)(C)COP(=O)([O-])OP(=O)([O-])OC[C@H]1O[C@@H](N2C=NC3=C2N=CN=C3N)[C@H](O)[C@@H]1OP(=O)([O-])[O-].NC1=NC=NC2=C1N=CN2[C@@H]1O[C@H](COP(=O)([O-])[O-])[C@@H](O)[C@H]1O.O=P([O-])([O-])OP(=O)([O-])O.[H+]
Status: approved, transport across a membrane, chemically balanced.

Literature: PMID:8206942

These participants make up RHEA:51844: (9Z)-hexadecenoate(out) + ATP(in) + CoA(in) + H(+)(out) = (9Z)-hexadecenoyl-CoA(in) + AMP(in) + diphosphate(in) + H(+)(in)
Specific form of: a fatty acid(out) + ATP(in) + CoA(in) + H(+)(out) = a fatty acyl-CoA(in) + AMP(in) + diphosphate(in) + H(+)(in) (RHEA:51580)
